lycopene beta-cyclase
Rhea reaction RHEA:55620

Enzyme classification: EC 5.5.1.19, lycopene beta-cyclase
Equation: a carotenoid psi-end derivative = a carotenoid beta-end derivative
Participants:
- a carotenoid psi-end derivative [carotenoid ψ-end derivative]: CHEBI:139114; formula C19H27R, charge 0; SMILES */C=C(C)/C=C/C=C(C)/C=C/C=C(\C)CCC=C(C)C
- a carotenoid beta-end derivative [carotenoid β-end derivative]: CHEBI:139120; formula C19H27R, charge 0; SMILES */C=C(C)/C=C/C=C(C)/C=C/C1=C(C)CCCC1(C)C
Reaction SMILES (left to right): */C=C(C)/C=C/C=C(C)/C=C/C=C(\C)CCC=C(C)C>>*/C=C(C)/C=C/C=C(C)/C=C/C1=C(C)CCCC1(C)C
Status: approved, chemically balanced.
Cross-references: MetaCyc RXN-12496
General form of 3 reaction(s):
- all-trans-lycopene = gamma-carotene (RHEA:32219)
- gamma-carotene = all-trans-beta-carotene (RHEA:32239)
- all-trans-neurosporene = beta-zeacarotene (RHEA:67976)

Enzymes curated in Swiss-Prot (13 proteins, 12 organisms):
- Arabidopsis thaliana (Mouse-ear cress): LCY1, Lycopene beta cyclase, chloroplastic (Q38933; experimental; PMID:8837512)
- Capsicum annuum (Capsicum pepper): LCY1, Lycopene beta cyclase, chloroplastic/chromoplastic (Q43415; physiological direction left-to-right; experimental; PMID:7550379)
- Halobacterium salinarum (strain ATCC 29341 / DSM 671 / R1): crtY, Lycopene beta-cyclase (B0R753; physiological direction left-to-right; experimental; PMID:12003928)
- Nicotiana tabacum (Common tobacco): LCY1, Lycopene beta cyclase, chloroplastic (Q43578; experimental; PMID:8624411)
- Pantoea ananas (Erwinia uredovora): crtY, Lycopene beta-cyclase (P21687; physiological direction left-to-right; experimental; PMID:11943208, PMID:20178989, PMID:8898919, PMID:2254247)
- Pseudescherichia vulneris (Escherichia vulneris): crtY, Lycopene beta-cyclase (Q01331; physiological direction left-to-right; experimental; PMID:8422926, PMID:7808389)
- Solanum lycopersicum (Tomato) (Lycopersicon esculentum): NSY, Neoxanthin synthase, chloroplastic (K4C9E2; experimental; PMID:10995464); LCY1, Lycopene beta cyclase, chloroplastic (Q43503; experimental; PMID:8624411)
- Synechococcus elongatus (strain ATCC 33912 / PCC 7942 / FACHB-805) (Anacystis nidulans R2): crtL, Lycopene beta cyclase (Q55276; physiological direction left-to-right; experimental; PMID:7919981, PMID:8344419)
- Halobacterium salinarum (strain ATCC 700922 / JCM 11081 / NRC-1) (Halobacterium halobium): crtY, Lycopene beta-cyclase (Q9HNE5; physiological direction left-to-right; by similarity)
- Narcissus pseudonarcissus (Daffodil): LCY1, Lycopene beta cyclase, chloroplastic/chromoplastic (Q40424)
- Oncidium hybrid cultivar (Orchid): LCY-B, Lycopene beta cyclase, chloroplastic (D9IL23)
- Paracoccus sp. (strain N81106 / MBIC 01143) (Agrobacterium aurantiacum): crtY, Lycopene beta-cyclase (P54974; physiological direction left-to-right; curator inference; PMID:7592436)

Literature: PMID:7919981, PMID:11943208, PMID:20178989, PMID:17606904, PMID:7550379, PMID:8837512, PMID:8344419, PMID:10995464, PMID:12003928, PMID:8624411
